EC 1.1.3.4: glucose oxidase (BRENDA) (part 6 of 13)

KM (continued):
- 952 mM for D-galactose (recombinant enzyme); Penicillium amagasakiense [Witt 1998]
- 96.4 mM for beta-D-glucose (wild-type enzyme, pH and temperature not specified in the publication); Aspergillus niger [Holland 2011]
- 97 mM for 1,2-hexanediol (pH 7.5, 30°C); Streptomyces coelicolor [Van Hellemond 2009]

kcat:
- in microemulsion medium (water/2-ethylhexylsulfosuccinate/decane) turnover-number values exhibit a deformed W-shaped profile with omega (the water/surfactant mol ratio). At pH 7, a maximum value of turnover-number is observed at omega = 10.6. The turnover numbers are higher in microemulsion medium than in aqueous medium at both pHs 7 and 8; Aspergillus niger [Gupta 2003]
- native enzyme and recombinant enzyme at pH 5.0, 28°C; Talaromyces variabilis [Crognale 2006]
- pH-dependence; Aspergillus niger [Weibel 1971]
- 0.00521 s-1 for beta-D-glucose (pH 5.0, 50°C, 150 MPa); Aspergillus niger [Tribst 2014]
- 0.00528 s-1 for beta-D-glucose (pH 5.0, 50°C, 75 MPa); Aspergillus niger [Tribst 2014]
- 0.008 s-1 for (S)-1-phenyl-1,2-ethanediol (pH 7.5, 30°C); Streptomyces coelicolor [Van Hellemond 2009]
- 0.017 s-1 for 2-amino-1-pentanol (pH 7.5, 30°C); Streptomyces coelicolor [Van Hellemond 2009]
- 0.02103 s-1 for beta-D-glucose (pH 5.0, 50°C); Aspergillus niger [Tribst 2014]
- 0.03 s-1 for beta-D-glucose (25°C, pH 6.0, mutant enzyme H520V); Penicillium amagasakiense [Witt 2000]
- 0.1 s-1 for 3-butenol (pH 7.5, 30°C); Streptomyces coelicolor [Van Hellemond 2009]
- 0.16 s-1 for beta-D-glucose (25°C, pH 6.0, mutant enzyme H520A); Penicillium amagasakiense [Witt 2000]
- 0.168 s-1 for beta-D-glucose (pH 7, 30°C, 2-ethylhexylsulfosuccinate medium or polyethylene glycol p-tert octyl phenyl ether medium); Aspergillus niger [Gupta 2003]
- 0.29 s-1 for 1,2-Butanediol (pH 7.5, 30°C); Streptomyces coelicolor [Van Hellemond 2009]
- 0.3 s-1 for beta-D-glucose (pH 7, 30°C, aqeous medium); Aspergillus niger [Gupta 2003]
- 0.33 s-1 for N,N,N',N'-tetramethyl-1,4-phenylenediamine; Pleurotus ostreatus [Shin 1993]
- 0.34 s-1 for 3-butene-1,2-diol (pH 7.5, 30°C); Streptomyces coelicolor [Van Hellemond 2009]
- 0.35 s-1 for 4-pentene-1,2-diol (pH 7.5, 30°C); Streptomyces coelicolor [Van Hellemond 2009]
- 0.36 s-1 for 1-phenyl-1,2-ethanediol (pH 7.5, 30°C); Streptomyces coelicolor [Van Hellemond 2009]
- 0.59 s-1 for D-glucose (pH 5.0, 25°C, enzyme fraction 1); Penicillium adametzii [Eryomin 2006]
- 0.74 s-1 for (R)-1-phenyl-1,2-ethanediol (pH 7.5, 30°C); Streptomyces coelicolor [Van Hellemond 2009]
- 0.85 s-1 for 1,2-pentanediol (pH 7.5, 30°C); Streptomyces coelicolor [Van Hellemond 2009]
- 1.13 s-1 for 2,6-dichloroindophenol; Pleurotus ostreatus [Shin 1993]
- 1.6 s-1 for glycerol (pH 7.5, 30°C); Streptomyces coelicolor [Van Hellemond 2009]
- 1.7 s-1 for L-arabinose (pH 7.5, 30°C); Streptomyces coelicolor [Van Hellemond 2009]
- 10.5 s-1 for [(1,10-phenanthroline)2(Cl)2Ru(III)]; Aspergillus niger [Ivanova 2003]
- 10.5 s-1 for [(2,2'-(4,4'dimethyl)bipyridine)2(Cl)2Ru(III)] (pH 7.3, 30°C); Aspergillus niger [Ivanova 2003]
- 1166 s-1 for beta-D-glucose (25°C, pH 6.0, mutant enzyme N518T); Penicillium amagasakiense [Witt 2000]
- 13 s-1 for xylitol (pH 7.5, 30°C); Streptomyces coelicolor [Van Hellemond 2009]
- 13.8 s-1 for [(2,2'-(4,4'dimethyl)bipyridine)2(Cl)2Ru(III)]PF6- (pH 7.3, 30°C); Aspergillus niger [Ivanova 2003]
- 130.2 s-1 for beta-D-glucose (recombinant wild-type enzyme expressed in Pichia pastoris, pH 7.4, 25°C); Aspergillus niger [Kovacevic 2014]
- 137.1 s-1 for beta-D-glucose (pH 6.0, 30°C); Penicillium sp. MX3343 [Yuan 2020]
- 14 s-1 for beta-D-glucose (25°C, pH 6.0, mutant enzyme F418); Penicillium amagasakiense [Witt 2000]
- 15.5 s-1 for 4-benzoquinone; Pleurotus ostreatus [Shin 1993]
- 150 s-1 for beta-D-glucose (recombinant mutant M12 enzyme expressed in Saccharomyces cerevisiae, pH 5.5, 25°C); Aspergillus niger [Kovacevic 2014]
- 152 s-1 for beta-D-glucose (wild-type enzyme, pH and temperature not specified in the publication); Aspergillus niger [Holland 2011]
- 158 s-1 for [(2,2'-bipyridine)3Ru(II)]PF6- (pH 7.3, 30°C); Aspergillus niger [Ivanova 2003]
- 1695 s-1 for beta-D-glucose (recombinant enzyme yGOXpenag, using ferrocinium-methanol as cosubstrate, pH 6.0, 50°C); Penicillium amagasakiense [Courjean 2011]
- 17 s-1 for D-sorbitol (pH 7.5, 30°C); Streptomyces coelicolor [Van Hellemond 2009]
- 1808 s-1 for beta-D-glucose (recombinant enzyme yGOXpenag, using O2 as cosubstrate, pH 6.0, 50°C); Penicillium amagasakiense [Courjean 2011]
- 189.38 s-1 for beta-D-glucose (pH 5.5, temperature not specified in the publication, wild-type enzyme); Aspergillus niger [Petrovic 2017]
- 189.4 s-1 for beta-D-glucose (recombinant wild-type enzyme expressed in Pichia pastoris, pH 5.5, 25°C); Aspergillus niger [Kovacevic 2014]
- 1890 s-1 for beta-D-glucose (native enzyme, using O2 as cosubstrate, pH 6.5, 70°C); Aspergillus niger [Courjean 2011]
- 1938 s-1 for beta-D-glucose (native enzyme, using ferrocinium-methanol as cosubstrate, pH 6.5, 70°C); Aspergillus niger [Courjean 2011]
- 1950 s-1 for beta-D-glucose (deglycosylated enzyme); Penicillium amagasakiense [Witt 1998]
- 2 s-1 for 1,2-hexanediol (pH 7.5, 30°C); Streptomyces coelicolor [Van Hellemond 2009]
- 2000 s-1 for beta-D-glucose (native enzyme); Penicillium amagasakiense [Witt 1998]
- 2000 s-1 for beta-D-glucose (recombinant enzyme); Penicillium amagasakiense [Witt 1998]
- 2003 s-1 for beta-D-glucose (25°C, pH 6.0, wild-type enzyme); Penicillium amagasakiense [Witt 2000]
- 22.8 s-1 for beta-D-glucose (wild-type enzyme conjugated to gold nanoparticles, pH and temperature not specified in the publication); Aspergillus niger [Holland 2011]
- 23 s-1 for beta-D-glucose (25°C, pH 6.0, mutant enzyme W430A); Penicillium amagasakiense [Witt 2000]
- 2300 s-1 for beta-D-glucose (64°C, pH not specified in the publication); Goffeauzyma gastrica [Yuivar 2017]
- 235.1 s-1 for D-glucose (pH 5.0, 25°C, enzyme fraction 1); Penicillium adametzii [Eryomin 2006]
- 238 s-1 for beta-D-glucose (recombinant wild-type enzyme, pH 7.0, 37°C, with Os-(tpy)(MeCOOH-bpy)Cl2, immobilized enzyme); Penicillium amagasakiense [Suraniti 2013]
- 245 s-1 for beta-D-glucose (recombinant mutant K424I, pH 7.0, 37°C, with Os-(tpy)(MeCOOH-bpy)Cl2, immobilized enzyme); Penicillium amagasakiense [Suraniti 2013]
- 250 s-1 for beta-D-glucose (recombinant mutant K424E, pH 7.0, 37°C, with Os-(tpy)(MeCOOH-bpy)Cl2, immobilized enzyme); Penicillium amagasakiense [Suraniti 2013]
- 257.1 s-1 for beta-D-glucose (recombinant mutant M12 expressed in Pichia pastoris, pH 7.4, 25°C); Aspergillus niger [Kovacevic 2014]
- 291.82 s-1 for beta-D-glucose (pH 5.5, temperature not specified in the publication, mutant enzyme T30V/I94V/A162T); Aspergillus niger [Petrovic 2017]
- 31.4 s-1 for [(2,2'-bipyridine)2(SCN-)2Ru(III)] (pH 7.3, 30°C); Aspergillus niger [Ivanova 2003]
- 318 s-1 for beta-D-glucose (25°C, pH 6.0, mutant enzyme F418V); Penicillium amagasakiense [Witt 2000]
- 318.2 s-1 for D-glucose (pH 5.0, 25°C, enzyme fraction 2); Penicillium adametzii [Eryomin 2006]
- 323 s-1 for beta-D-glucose (periodate-oxidized enzyme); Aspergillus niger [Nakamura 1976]
- 33.3 s-1 for beta-D-glucose (recombinant wild-type enzyme in fusion with Aga2, pH 5.5, 25°C); Aspergillus niger [Blazic 2013]
- 337 s-1 for beta-D-glucose (native enzyme); Aspergillus niger [Nakamura 1976]
- 345.16 s-1 for beta-D-glucose (pH 5.5, temperature not specified in the publication, mutant enzyme T30V/R37K/I94V/V106I/A162T/M556V); Aspergillus niger [Petrovic 2017]
- 35.4 s-1 for di-(2,2'-bipyridinyl)ruthenium(III)dichloride (pH 7.3, 30°C); Aspergillus niger [Ivanova 2003]
- 352 s-1 for beta-D-glucose (recombinant mutant M12 enzyme expressed in Pichia pastoris, pH 5.5, 25°C); Aspergillus niger [Kovacevic 2014]
- 38.6 s-1 for [(2,2'-bipyridine)2(CO32-)1/2Ru(III)] (pH 7.3, 30°C); Aspergillus niger [Ivanova 2003]
- 4.4 s-1 for 1,2,4-butanetriol (pH 7.5, 30°C); Streptomyces coelicolor [Van Hellemond 2009]
- 425 s-1 for beta-D-glucose (mutant H447C, pH and temperature not specified in the publication); Aspergillus niger [Holland 2011]
- 433 s-1 for beta-D-glucose (recombinant mutant K424I, pH 7.0, 37°C, with ferrocenemethanol, immobilized enzyme); Penicillium amagasakiense [Suraniti 2013]
- 434 s-1 for beta-D-glucose (pH 5.1, 37°C, benzoate-modified enzyme); Aspergillus niger [Halalipour 2017]
- 446 s-1 for beta-D-glucose (pH 5.1, 37°C, unmodified enzyme and aniline-modified enzyme); Aspergillus niger [Halalipour 2017]
- 458 s-1 for beta-D-glucose (recombinant wild-type enzyme, pH 7.0, 37°C, with ferrocenemethanol, immobilized enzyme); Penicillium amagasakiense [Suraniti 2013]
- 464 s-1 for beta-D-glucose (recombinant mutant K424E, pH 7.0, 37°C, with ferrocenemethanol, immobilized enzyme); Penicillium amagasakiense [Suraniti 2013]
- 484.3 s-1 for beta-D-glucose (recombinant enzyme, in 0.1 M sodium phosphate buffer, pH 6.0, at 35°C); Aspergillus niger [Guo 2010]
- 498.34 s-1 for beta-D-glucose (pH 5.5, temperature not specified in the publication, mutant enzyme T30V/I94V/A162T/R537K/M556V); Aspergillus niger [Petrovic 2017]
- 5.2 s-1 for beta-D-glucose (pH 9.0, 33°C, deglycosylated recombinant enzyme with PEG-5000 reagent); Aspergillus niger [Seymour 2002]
- 5.5 s-1 for beta-D-glucose (pH 9.0, 33°C, deglycosylated recombinant enzyme with PEG-350 reagent); Aspergillus niger [Seymour 2002]
- 5.9 s-1 for beta-D-glucose (pH 9.0, 33°C, recombinant enzyme expressed in yeast); Aspergillus niger [Seymour 2002]
- 50.3 s-1 for [(1,8-dimethyl-4,5-phenanthroline)3Ru(II)]PF6- (pH 7.3, 30°C); Aspergillus niger [Ivanova 2003]
- 54.8 s-1 for beta-D-glucose (recombinant wild-type enzyme expressed in Saccharomyces cerevisiae, pH 5.5, 25°C); Aspergillus niger [Kovacevic 2014]
- 54.8 s-1 for beta-D-glucose (recombinant wild-type enzyme, pH 5.5, 25°C); Aspergillus niger [Blazic 2013]
- 55.3 s-1 for beta-D-glucose (mutant H447C conjugated to gold nanoparticles, pH and temperature not specified in the publication); Aspergillus niger [Holland 2011]
- 58 s-1 for beta-D-glucose (pH 5.5, 25°C, wild-type enzyme); Aspergillus niger [Yu 2011]
- 6.1 s-1 for beta-D-glucose (pH 9.0, 33°C, wild-type enzyme); Aspergillus niger [Seymour 2002]
- 6.3 s-1 for beta-D-glucose (pH 9.0, 33°C, deglycosylated recombinant enzyme); Aspergillus niger [Seymour 2002]
- 6.3 s-1 for L-Threitol (pH 7.5, 30°C); Streptomyces coelicolor [Van Hellemond 2009]
- 602.51 s-1 for beta-D-glucose (pH 4.5, 60°C); Aspergillus tubingensis [Kriaa 2020b]
- 603 s-1 for beta-D-glucose (25°C, pH 6.0, mutant enzyme R516K); Penicillium amagasakiense [Witt 2000]
- 61.3 s-1 for beta-D-glucose (recombinant enzyme mutant B11 in fusion with Aga2, pH 5.5, 25°C); Aspergillus niger [Blazic 2013]
- 639 s-1 for beta-D-glucose (25°C, pH 6.0, mutant enzyme Y73F); Penicillium amagasakiense [Witt 2000]
- 71 s-1 for beta-D-glucose (25°C, pH 6.0, mutant enzyme R516Q); Penicillium amagasakiense [Witt 2000]
- 741 s-1 for beta-D-glucose (pH 7.0, 25°C); Penicillium sp. [Simpson 2007]
- 8.3 s-1 for [(2,2'-bipyridine)2(H2O)2Ru(III)]PF6- (pH 7.3, 30°C); Aspergillus niger [Ivanova 2003]
- 80 s-1 for beta-D-glucose (pH 5.5, 25°C, mutant enzyme B11-GOx); Aspergillus niger [Yu 2011]
- 80 s-1 for beta-D-glucose (recombinant enzyme mutant B11, pH 5.5, 25°C); Aspergillus niger [Blazic 2013]
- 815 s-1 for beta-D-glucose (pH 6.0, 25°C, deglycosylated enzyme); Aspergillus niger [Kalisz 1991]
- 9.2 s-1 for D-mannitol (pH 7.5, 30°C); Streptomyces coelicolor [Van Hellemond 2009]
- 920 s-1 for beta-D-glucose (pH 6.0, 25°C, glycosylated enzyme); Aspergillus niger [Kalisz 1991]

kcat/KM:
- 0.004 mM-1 s-1 for beta-D-glucose (25°C, pH 6.0, mutant enzyme H520V); Penicillium amagasakiense [Witt 2000]
- 0.017 mM-1 s-1 for ferrocinium-methanol (native enzyme, pH 6.5, 70°C); Aspergillus niger [Courjean 2011]
- 0.027 mM-1 s-1 for ferrocinium-methanol (recombinant enzyme yGOXpenag, pH 6.0, 50°C); Penicillium amagasakiense [Courjean 2011]
- 0.03 mM-1 s-1 for beta-D-glucose (25°C, pH 6.0, mutant enzyme H520A); Penicillium amagasakiense [Witt 2000]
- 0.1 mM-1 s-1 for beta-D-glucose (25°C, pH 6.0, mutant enzyme R516Q); Penicillium amagasakiense [Witt 2000]
- 0.2 mM-1 s-1 for beta-D-glucose (25°C, pH 6.0, mutant enzyme F418); Penicillium amagasakiense [Witt 2000]
- 0.8 mM-1 s-1 for beta-D-glucose (25°C, pH 6.0, mutant enzyme W430A); Penicillium amagasakiense [Witt 2000]
- 0.997 mM-1 s-1 for beta-D-glucose (recombinant wild-type enzyme in fusion with Aga2, pH 5.5, 25°C); Aspergillus niger [Blazic 2013]
- 1.2 mM-1 s-1 for beta-D-glucose (25°C, pH 6.0, mutant enzyme R516K); Penicillium amagasakiense [Witt 2000]
- 11.32 mM-1 s-1 for beta-D-glucose (pH 4.5, 60°C); Aspergillus tubingensis [Kriaa 2020b]
- 115 mM-1 s-1 for beta-D-glucose (recombinant wild-type enzyme, pH 7.0, 37°C); Penicillium amagasakiense [Suraniti 2013]
- 120 mM-1 s-1 for beta-D-glucose (recombinant wild-type enzyme, pH 7.0, 37°C, with ferrocenemethanol, immobilized enzyme); Penicillium amagasakiense [Suraniti 2013]
- 122 mM-1 s-1 for beta-D-glucose (recombinant mutant K424I, pH 7.0, 37°C, with Os-(tpy)(MeCOOH-bpy)Cl2, immobilized enzyme); Penicillium amagasakiense [Suraniti 2013]
- 127 mM-1 s-1 for beta-D-glucose (recombinant mutant K424I, pH 7.0, 37°C, with ferrocenemethanol, immobilized enzyme); Penicillium amagasakiense [Suraniti 2013]
- 145 mM-1 s-1 for beta-D-glucose (recombinant mutant K424E, pH 7.0, 37°C, with ferrocenemethanol, immobilized enzyme); Penicillium amagasakiense [Suraniti 2013]
- 155 mM-1 s-1 for beta-D-glucose (recombinant enzyme yGOXpenag, using O2 as cosubstrate, pH 6.0, 50°C); Penicillium amagasakiense [Courjean 2011]
- 17.5 mM-1 s-1 for beta-D-glucose (pH 5.5, temperature not specified in the publication, mutant enzyme T30V/R37K/I94V/V106I/A162T/M556V); Aspergillus niger [Petrovic 2017]
- 19.5 mM-1 s-1 for beta-D-glucose (pH 5.5, temperature not specified in the publication, mutant enzyme T30V/I94V/A162T); Aspergillus niger [Petrovic 2017]
- 2.087 mM-1 s-1 for beta-D-glucose (pH 6.0, 30°C); Penicillium sp. MX3343 [Yuan 2020]
- 2.2 mM-1 s-1 for beta-D-glucose (recombinant enzyme mutant B11 in fusion with Aga2, pH 5.5, 25°C); Aspergillus niger [Blazic 2013]
- 2.49 mM-1 s-1 for beta-D-glucose (recombinant wild-type enzyme expressed in Saccharomyces cerevisiae, pH 5.5, 25°C); Aspergillus niger [Kovacevic 2014]
- 2.49 mM-1 s-1 for beta-D-glucose (recombinant wild-type enzyme, pH 5.5, 25°C); Aspergillus niger [Blazic 2013]
- 2.64 mM-1 s-1 for beta-D-glucose (pH 5.5, 25°C, wild-type enzyme); Aspergillus niger [Yu 2011]
- 21.825 mM-1 s-1 for beta-D-glucose (purified native enzyme, pH 7.0, 25°C); Talaromyces funiculosus [Semashko 2013]
- 22.48 mM-1 s-1 for beta-D-glucose (recombinant mutant M12 expressed in Pichia pastoris, pH 7.4, 25°C); Aspergillus niger [Kovacevic 2014]
- 24 mM-1 s-1 for beta-D-glucose (25°C, pH 6.0, mutant enzyme F418V); Penicillium amagasakiense [Witt 2000]
- 24.7 mM-1 s-1 for beta-D-glucose (pH 6.0, 25°C, deglycosylated enzyme); Aspergillus niger [Kalisz 1991]
- 26 mM-1 s-1 for beta-D-glucose (25°C, pH 6.0, mutant enzyme Y73F); Penicillium amagasakiense [Witt 2000]
- 26.41 mM-1 s-1 for beta-D-glucose (recombinant mutant M12 enzyme expressed in Pichia pastoris, pH 5.5, 25°C); Aspergillus niger [Kovacevic 2014]
- 26.9 mM-1 s-1 for beta-D-glucose (pH 5.5, temperature not specified in the publication, mutant enzyme T30V/I94V/A162T/R537K/M556V); Aspergillus niger [Petrovic 2017]
- 27 mM-1 s-1 for beta-D-glucose (native enzyme, using ferrocinium-methanol as cosubstrate, pH 6.5, 70°C); Aspergillus niger [Courjean 2011]
- 30.7 mM-1 s-1 for beta-D-glucose (pH 6.0, 25°C, glycosylated enzyme); Aspergillus niger [Kalisz 1991]
- 323 mM-1 s-1 for beta-D-glucose (25°C, pH 6.0, wild-type enzyme); Penicillium amagasakiense [Witt 2000]
- 33 mM-1 s-1 for beta-D-glucose (25°C, pH 6.0, mutant enzyme N518T); Penicillium amagasakiense [Witt 2000]
- 38 mM-1 s-1 for beta-D-glucose (native enzyme, using O2 as cosubstrate, pH 6.5, 70°C); Aspergillus niger [Courjean 2011]
- 5 mM-1 s-1 for beta-D-glucose (pH 5.5, 25°C, mutant enzyme B11-GOx); Aspergillus niger [Yu 2011]
- 5 mM-1 s-1 for beta-D-glucose (recombinant enzyme mutant B11, pH 5.5, 25°C); Aspergillus niger [Blazic 2013]
- 5.61 mM-1 s-1 for beta-D-glucose (recombinant wild-type enzyme expressed in Pichia pastoris, pH 7.4, 25°C); Aspergillus niger [Kovacevic 2014]
- 6.7 mM-1 s-1 for beta-D-glucose (pH 5.5, temperature not specified in the publication, wild-type enzyme); Aspergillus niger [Petrovic 2017]
- 6.7 mM-1 s-1 for beta-D-glucose (recombinant wild-type enzyme expressed in Pichia pastoris, pH 5.5, 25°C); Aspergillus niger [Kovacevic 2014]
- 8.29 mM-1 s-1 for beta-D-glucose (recombinant mutant M12 enzyme expressed in Saccharomyces cerevisiae, pH 5.5, 25°C); Aspergillus niger [Kovacevic 2014]
- 93 mM-1 s-1 for beta-D-glucose (recombinant enzyme yGOXpenag, using ferrocinium-methanol as cosubstrate, pH 6.0, 50°C); Penicillium amagasakiense [Courjean 2011]
- 95.2 mM-1 s-1 for beta-D-glucose (recombinant wild-type enzyme, pH 7.0, 37°C, with Os-(tpy)(MeCOOH-bpy)Cl2, immobilized enzyme); Penicillium amagasakiense [Suraniti 2013]
- 96 mM-1 s-1 for beta-D-glucose (recombinant mutant K424E, pH 7.0, 37°C, with Os-(tpy)(MeCOOH-bpy)Cl2, immobilized enzyme); Penicillium amagasakiense [Suraniti 2013]

Specific activity:
- 1.08 U/mg dry weight for the intracellular enzyme, and 6.9U/ml for the extracellular enzyme; Penicillium sp. [Simpson 2007]
- activity of different mutants; Aspergillus niger [Fiedurek 1986]
- assay method; Aspergillus niger [Kunst 1984]
- continous flow determination; Aspergillus niger [Okuma 1989]
- effect of culture conditions on enzyme activity; Talaromyces purpureogenus [Nakamatsu 1975]
- electrochemical deposition technique, cyclic voltammetry and Prussian Blue deposition experiments performed, cyclic voltammetry curves of hydrogen peroxide in KCl solution, response curve of hydrogen peroxide on Prussian Blue film modified microelectrode, voltammetric curves and activity image of glucose oxidase by Scanning electrochemical microscopy shown, comparison diagram of bare and Prussian Blue film modified microelectrode, images of glucose oxidase spot activity and its topographic graph; Aspergillus niger [Li 2008]
- immobilization of glucose oxidase in a membranous form using polyvinyl alcohol, membrane composition analyzed on the basis of swelling index, Fourier transform infrared study and Scanning electron microscopy, membrane tested for biosensor reading by association with dissolved oxygen probe, detection range estimated, 32 reactions without significant loss of activity determined; Aspergillus niger [Kumar 2008]
- kinetic investigations using Scanning electrochemical microscopy, influence of glucose concentration and of layer number, covering layers and time dependence, kinetic information as a function of layer number, film termination, inert covering layers and enzyme substrate concentration after fitting to numerical models shown, enzymatic conversion by electrochemical measurements at Scanning electrochemical microscopy feedback experiments; Aspergillus niger [Burchardt 2008]
- protonated sodium alginate used as a dopant for electrogeneration of polypyrrole/alginate functionalized films, glucose oxidase attached to electrode surface, enzyme linkage to the conductive surface characterized by attenuated total reflection spectroscopy and scanning electron microscopy, bioactivity of the enzyme toward glucose shown to be retained in phosphate buffer solution containing p-benzoquinone as a mediator under an argon atmosphere; Aspergillus niger [Chen 2008]
- sequence similarity to the glucose-methanol-choline (GMC) oxidoreductase enzyme superfamily, biophysical properties shown, function as an electron transport protein, no enzyme activity of the recombinant protein, major allergen in Atopic eczema patients; Malassezia sympodialis [Zargari 2007]
- 0.33 µmol/min/mg (secreted enzyme in crude cell culture supernatant); Talaromyces variabilis [Crognale 2006]
- 100 µmol/min/mg (immobilized enzyme, pH 5.5, temperature not specified in the publication, high enzyme concentration); Aspergillus niger [Seehuber 2013]
- 135 µmol/min/mg (purified enzyme); Aspergillus niger [Bhatti 2006]
- 144 µmol/min/mg (purified recombinant enzyme); Talaromyces variabilis [Crognale 2006]
- 149.05 µmol/min/mg (pH 6.0, 30°C, substrate: beta-D-glucose); Penicillium sp. MX3343 [Yuan 2020]
- 15.1 µmol/min/mg (oxidation of o-dianisidine at 37°C and pH 4.5); Phanerodontia chrysosporium [Kelley 1988, Kelley 1986]
- 153.5 µmol/min/mg (recombinant enzyme after 3.34fold purification, at 35°C); Aspergillus niger [Guo 2010]
- 155 µmol/min/mg (purified recombinant enzyme, pH 6.0, 40°C); Aspergillus niger [Meng 2014]
- 17.3 µmol/min/mg (substrate xylitol); Streptomyces coelicolor [Van Hellemond 2009]
- 172 µmol/min/mg (purified enzyme); Aspergillus niger [Tsuge 1975]
- 189 µmol/min/mg (GOD-His6 expressed in wild-type cells of Saccharomyces cerevisiae); Aspergillus niger [Ko 2002]
- 194 µmol/min/mg (GOD-His6 expressed in pmr1DELTA mutant cells of Saccharomyces cerevisiae); Aspergillus niger [Ko 2002]
- 2.32 µmol/min/mg (crude enzyme extract, pH not specified in the publication, 30°C); Aspergillus niger [Zia 2013]
- 216 µmol/min/mg (immobilized enzyme, pH 5.5, temperature not specified in the publication, low enzyme concentration); Aspergillus niger [Seehuber 2013]
- 240.5 µmol/min/mg (purified enzyme); Penicillium sp. [Simpson 2007]
- 28.81 µmol/min/mg (pH and temperature not specified in the publication); Aspergillus niger [Jagathy 2017]
- 28.81 µmol/min/mg (purified native enzyme, pH 6.0, 37°C); Aspergillus niger [Jithendar 2015]
- 3.1 µmol/min/mg (in the culture filtrate); Aspergillus niger [Rogalski 1988]
- 3.63-3.66 µmol/min/mg; Penicillium amagasakiense [Yoshimura 1971]
- 5.53 µmol/min/mg (crude enzyme extract, pH not specified in the publication, 30°C); Penicillium chrysogenum [Zia 2013]
- 59.37 µmol/min/mg (purified enzyme, pH not specified in the publication, 30°C); Penicillium chrysogenum [Zia 2013]
- 6 µmol/min/mg (after isolation from the fermenter liquid by gel filtration, lyophilized preparate); Aspergillus niger [Rogalski 1988]
- 62 µmol/min/mg (purified enzyme, pH not specified in the publication, 30°C); Aspergillus niger [Zia 2013]
- 85.4 µmol/min/mg (purified native extracellular enzyme, pH 7.0, 25°C); Talaromyces funiculosus [Semashko 2013]
- 914-956 µmol/min/mg; Talaromyces funiculosus [Semashko 2003]

References:
[Kelley 1988] Kelley, R.L.; Reddy, C.A. Glucose oxidase of Phanerochaete chrysosporium (1988), Methods Enzymol., 161, 307-316.
[Kelley 1986] Kelley, R.L.; Reddy, C.A. Purification and characterization of glucose oxidase from ligninolytic cultures of Phanerochaete chrysosporium (1986), J. Bacteriol., 166, 269-274.
[Okuma 1989] Okuma, H.; Sekimukai, S.; Hoshi, M.; Toyama, K.; Watanabe, E. Biosensor system for continuous flow determination of enzyme activities. I. Determination of glucose oxidase and lactic dehydrogenase activities (1989), Enzyme Microb. Technol., 11, 824-829.
[Rogalski 1988] Rogalski, J.; Fiedurek, J.; Szczordrak, J.; Kapusta, K.; Leonowicz, A. Optimization of glucose oxidase synthesis in submerged cultures of Aspergillus niger G-13 mutant (1988), Enzyme Microb. Technol., 10, 508-511.
[Fiedurek 1986] Fiedurek, J.; Rogalski, J.; Ilczuk, Z.; Leonowicz, A. Screening and mutagenesis of moulds for the improvement of glucose oxidase production (1986), Enzyme Microb. Technol., 8, 734-736.
[Kunst 1984] Kunst, A.; Draeger, B.; Ziegenhorn, J. Colorimetric methods with glucose oxidase and peroxidase (1984), Methods Enzym. Anal. , 3rd Ed. (Bergmeyer, H. U. , ed. ), 6, 178-185.
[Nakamura 1976] Nakamura, S.; Hayashi, S.; Koga, K. Effect of periodate oxidation on the structure and properties of glucose oxidase (1976), Biochim. Biophys. Acta, 445, 294-308.
[Tsuge 1975] Tsuge, H.; Natsuaki, O.; Ohashi, K. Purification, properties, and molecular features of glucose oxidase from Aspergillus niger (1975), J. Biochem., 78, 835-843.
[Yoshimura 1971] Yoshimura, T.; Isemura, T. Subunit structure of glucose oxidase from Penicillium amagasakiense (1971), J. Biochem., 69, 839-846.
[Nakamatsu 1975] Nakamatsu, T.; Akamatsu, T.; Miyajima, R.; Shio, I. Microbial production of glucose oxidase (1975), Agric. Biol. Chem., 39, 1803-1811.
[Weibel 1971] Weibel, M.K.; Bright, H.J. The glucose oxidase mechanism. Interpretation of the pH dependence (1971), J. Biol. Chem., 246, 2734-2744.
[Shin 1993] Shin, K.S.; Youn, H.D.; Han, Y.H.; Kang, S.O.; Hah, Y.C. Purification and characterization of D-glucose oxidase from white-rot fungus Pleurotus ostreatus (1993), Eur. J. Biochem., 215, 747-752.
[Witt 1998] Witt, S.; Singh, M.; Kalisz, H.M. Structural and kinetic properties of nonglycosylated recombinant Penicillium amagasakiense glucose oxidase expressed in Escherichia coli (1998), Appl. Environ. Microbiol., 64, 1405-1411.
[Semashko 2003] Semashko, T.V.; Mikhailova, R.V.; Eremin, A.N. Extracellular glucose oxidase of Penicillium funiculosum 46.1 (2003), Appl. Biochem. Microbiol., 39, 368-374.
[Seymour 2002] Seymour, S.L.; Klinman, J.P. Comparison of rates and kinetic isotope effects using PEG-modified variants and glycoforms of glucose oxidase: the relationship of modification of the protein envelope to C-H activation and tunneling (2002), Biochemistry, 41, 8747-8758.
[Ivanova 2003] Ivanova, E.V.; Ershov, A.Y.; Laurinavicius, V.; Meskus, R.; Ryabov, A.D. Comparative kinetic study of D-glucose oxidation by ruthenium(III) compounds catalyzed by FAD-dependent glucose oxidase and PQQ-dependent glucose dehydrogenase (2003), Biochemistry, 68, 407-415.
[Gupta 2003] Gupta, S.; Mukhopadhyay, L.; Moulik, S.P. Kinetics in microemulsion V. Glucose oxidase catalyzed oxidation of beta-D-glucose in aqueous, micellar and water-in-oil microemulsion media (2003), Indian J. Biochem. Biophys., 40, 340-349.
[Ko 2002] Ko, J.H.; Hahm, M.S.; Kang, H.A.; Nam, S.W.; Chung, B.H. Secretory expression and purification of Aspergillus niger glucose oxidase in Saccharomyces cerevisiae mutant deficient in PMR1 gene (2002), Protein Expr. Purif., 25, 488-493.
[Eryomin 2006] Eryomin, A.N.; Makarenko, M.V.; Zhukovskaya, L.A.; Mikhailova, R.V. Isolation and characterization of extracellular glucose oxidase from Penicillium adametzii LF F-2044.1 (2006), Appl. Biochem. Microbiol., 42, 304-311.
[Bhatti 2006] Bhatti, H.N.; Madeeha, M.; Asgher, M.; Batool, N. Purification and thermodynamic characterization of glucose oxidase from a newly isolated strain of Aspergillus niger (2006), Can. J. Microbiol., 52, 519-524.
[Crognale 2006] Crognale, S.; Pulci, V.; Brozzoli, V.; Petruccioli, M.; Federici, F. Expression of Penicillium variabile P16 glucose oxidase gene in Pichia pastoris and characterization of the recombinant enzyme (2006), Enzyme Microb. Technol., 39, 1230-1235.
[Simpson 2007] Simpson, C.; Jordaan, J.; Gardiner, N.S.; Whiteley, C. Isolation, purification and characterization of a novel glucose oxidase from Penicillium sp. CBS 120262 optimally active at neutral pH (2007), Protein Expr. Purif., 51, 260-266.
[Zargari 2007] Zargari, A.; Selander, C.; Rasool, O.; Ghanem, M.; Gadda, G.; Crameri, R.; Scheynius, A. Mala s12 is a major allergen in patients with atopic eczema and has sequence similarities to the GMC oxidoreductase family (2007), Allergy, 62, 695-703.
[Li 2008] Li, J.; Yu, J. Fabrication of Prussian Blue modified ultramicroelectrode for GOD imaging using scanning electrochemical microscopy (2008), Bioelectrochemistry, 72, 102-106.
[Burchardt 2008] Burchardt, M.; Wittstock, G. Kinetic studies of glucose oxidase in polyelectrolyte multilayer films by means of scanning electrochemical microscopy (SECM) (2008), Bioelectrochemistry, 72, 66-76.
[Chen 2008] Chen, S.; Chen, W.; Xue, G. Electrogeneration of polypyrrole/alginate films for immobilization of glucose oxidase (2008), Macromol. Biosci., 8, 478-483.
[Kumar 2008] Kumar, J.; DSouza, S.F. Preparation of PVA membrane for immobilization of GOD for glucose biosensor (2008), Talanta, 75, 183-188.
[Van Hellemond 2009] Van Hellemond, E.; Vermote, L.; Koolen, W.; Sonke, T.; Zandvoort, E.; Heuts, D.; Janssen, D.; Fraaije, M. Exploring the biocatalytic scope of alditol oxidase from Streptomyces coelicolor (2009), Adv. Synth. Catal., 351, 1523-1530.
[Guo 2010] Guo, Y.; Lu, F.; Zhao, H.; Tang, Y.; Lu, Z. Cloning and heterologous expression of glucose oxidase gene from Aspergillus niger Z-25 in Pichia pastoris (2010), Appl. Biochem. Biotechnol., 162, 498-509.
[Courjean 2011] Courjean, O.; Mano, N. Recombinant glucose oxidase from Penicillium amagasakiense for efficient bioelectrochemical applications in physiological conditions (2011), J. Biotechnol., 151, 122-129.
[Holland 2011] Holland, J.T.; Lau, C.; Brozik, S.; Atanassov, P.; Banta, S. Engineering of glucose oxidase for direct electron transfer via site-specific gold nanoparticle conjugation (2011), J. Am. Chem. Soc., 133, 19262-19265.
[Seehuber 2013] Seehuber, A.; Dahint, R. Conformation and activity of glucose oxidase on homogeneously coated and nanostructured surfaces (2013), J. Phys. Chem. B, 117, 6980-6989.
[Witt 2000] Witt, S.; Wohlfahrt, G.; Schomburg, D.; Hecht, H.-J.; Kalisz, H.M. Conserved arginine-516 of Penicillium amagasakiense glucose oxidase is essential for the efficient binding of beta-D-glucose (2000), Biochem. J., 347, 553-559.
[Kalisz 1991] Kalisz, H.M.; Hecht, H.J.; Schomburg, D.; Schmid, R.D. Effects of carbohydrate depletion on the structure, stability and activity of glucose oxidase from Aspergillus niger (1991), Biochim. Biophys. Acta, 1080, 138-142.
[Semashko 2013] Semashko, T.; Mikhailova, R.; Ramanaviciene, A.; Ramanavicius, A. Specificity of glucose oxidase from Penicillium funiculosum 46.1 towards some redox mediators (2013), Appl. Biochem. Biotechnol., 171, 1739-1749 .
[Halalipour 2017] Halalipour, A.; Duff, M.R.; Howell, E.E.; Reyes-De-Corcuera, J.I. Glucose oxidase stabilization against thermal inactivation using high hydrostatic pressure and hydrophobic modification (2017), Biotechnol. Bioeng., 114, 516-525 .
[Zia 2013] Zia, M.; Riaz, A.; Rasul, S.; Abbas, R. Evaluation of antimicrobial activity of glucose oxidase from Aspergillus niger EBL-A and Penicillium notatum (2013), Braz. Arch. Biol. Technol., 56, 956-961 .
[Suraniti 2013] Suraniti, E.; Courjean, O.; Gounel, S.; Tremey, E.; Mano, N. Uncovering and redesigning a key amino acid of glucose oxidase for improved biotechnological applications (2013), Electroanalysis, 25, 606-611 .
[Meng 2014] Meng, Y.; Zhao, M.; Yang, M.; Zhang, Q.; Hao, J.; Meng, Y. Production and characterization of recombinant glucose oxidase from Aspergillus niger expressed in Pichia pastoris (2014), Lett. Appl. Microbiol., 58, 393-400 .
[Kovacevic 2014] Kovacevic, G.; Blazic, M.; Draganic, B.; Ostafe, R.; Gavrovic-Jankulovic, M.; Fischer, R.; Prodanovic, R. Cloning, heterologous expression, purification and characterization of M12 mutant of Aspergillus niger glucose oxidase in yeast Pichia pastoris KM71H (2014), Mol. Biotechnol., 56, 305-311 .
[Tribst 2014] Tribst, A.A.; Cota, J.; Murakami, M.T.; Cristianini, M. Effects of high pressure homogenization on the activity, stability, kinetics and three-dimensional conformation of a glucose oxidase produced by Aspergillus niger (2014), PLoS ONE, 9, e103410 .
[Blazic 2013] Blazic, M.; Kovacevic, G.; Prodanovic, O.; Ostafe, R.; Gavrovic-Jankulovic, M.; Fischer, R.; Prodanovic, R. Yeast surface display for the expression, purification and characterization of wild-type and B11 mutant glucose oxidases (2013), Protein Expr. Purif., 89, 175-180 .
[Jithendar 2015] Jithendar, T.; Sairam, K.; Verma, V. Research journal of pharmaceutical, biological and chemical sciences purification, characterization, thermostability and shelf life studies of glucose oxidase from Aspergillus niger PIL7 (2015), Res. J. Pharm. Biol. Chem. Sci., 6, 1666-1678 .
[Yu 2011] Yu, E.; Prodanovic, R.; Güven, G.; Ostafe, R.; Schwaneberg, U. Electrochemical oxidation of glucose using mutant glucose oxidase from directed protein evolution for biosensor and biofuel cell applications (2011), Appl. Biochem. Biotechnol., 165, 1448-1457 .
[Yuivar 2017] Yuivar, Y.; Barahona, S.; Alcaino, J.; Cifuentes, V.; Baeza, M. Biochemical and thermodynamical characterization of glucose oxidase, invertase, and alkaline phosphatase secreted by antarctic yeasts (2017), Front. Mol. Biosci., 4, 86 .
[Petrovic 2017] Petrovic, D.; Frank, D.; Kamerlin, S.C.L.; Hoffmann, K.; Strodel, B. Shuffling active site substate populations affects catalytic activity the case of glucose oxidase (2017), ACS Catal., 7, 6188-6197 .
[Kriaa 2020b] Kriaa, M.; Hammami, I.; Sahnoun, M.; Azebou, M.; Triki, M.; Kammoun, R. Purification, biochemical characterization and antifungal activity of a novel Aspergillus tubingensis glucose oxidase steady on broad range of pH and temperatures (2020), Bioprocess Biosyst. Eng., 38, 2155-2166 .
[Yuan 2020] Yuan, M.; Ning, C.; Yang, S.; Liang, Q.; Mou, H.; Liu, Z. A new cold-active glucose oxidase from Penicillium high-level expression and application in fish preservation (2020), Front. Microbiol., 11, 606007 .
[Jagathy 2017] Jagathy, K.; Kalpana, K.; Rajeshkumar, S. Production, optimization, characterization and immobilization of glucose oxidase from Aspergillus species (2017), Res. J. Pharm. Technol., 10, 1924-1928 .